SynGO synapse annotation of P2rx6
Organism: Rattus norvegicus
Type: Gene Ontology causal activity model
Rationale: Immunogold labelling and quantification of tangential distribution identifies localization to peripheral location at parallel fibre and CA1 postsynaptic specializations. Figure 1 of the paper shows two specificity controls for the antibody used.. Experimental description: Materials and Methods: Sprague Dawley P21 Rats..........

Annotated activities:
1. activity of P2rx6 [PMID 11160443]
   occurs in: postsynaptic specialization membrane (part of parallel fiber to Purkinje cell synapse) [PMID 11160443]
2. activity of P2rx6 [PMID 11160443]
   occurs in: postsynaptic specialization membrane (part of glutamatergic synapse (part of hippocampal formation)) [PMID 11160443]

Gene products: P2rx6